Caption: Gene interaction and functional clustering. A: Gene interactions with pathways, pink circle: relative pathway, green rhombus; gene symbols; B: Gene functional clustering by STRING 11.0, yellow: lipid deposition-related gene; blue: eight PPARA-centered fat metabolism regulatory factors; green: transcription regulators; red: proteolysis-related genes, cyan: integrin genes, structural proteins, and signal transduction-related genes
Paper: Candidate gene screening for lipid deposition using combined transcriptomic and proteomic data from Nanyang black pigs. Liyuan Wang, et al. BMC Genomics. 2021;22:441. PMC8201413, F3
Pathway figure: Candidate gene screening for lipid deposition using combined transcriptomic and proteomic data from Nanyang black pigs
